# JQ1
Type: chemical
Organism: Homo sapiens
Identifier: CHEBI:137113

Targets:
- JQ1 (chemical) down-regulates the activity of BRD2 by chemical inhibition. PMID 20871596
- JQ1 (chemical) down-regulates the activity of BRD3 by chemical inhibition. PMID 20871596
- JQ1 (chemical) down-regulates the activity of BRD4 by chemical inhibition. PMID 20871596
- JQ1 (chemical) down-regulates the activity of BRDT by chemical inhibition. PMID 20871596